# HDAC10
Type: protein
Organism: Homo sapiens
Identifier: Q969S8
Protein name: Polyamine deacetylase HDAC10

Curated causal relations that act on it:
(S)-N-Hydroxy-4-(3-methyl-2-phenylbutanamido)benzamide (chemical) down-regulates the activity of HDAC10 by chemical inhibition.
  Evidence (PMID 31908417; Homo sapiens, esophageal squamous cell carcinoma cell line): The present study aimed to detect HDAC1 expression in and around ESCC tissues and comprehensively assess the anti-ESCC effects of AR-42, a phenylbutyrate-derived pan-HDAC inhibitor with low nanomolar IC50s against HDACs including HDAC1. AR-42 developed by Chen et al is an orally bioavailable hydroxamate-tethered phenylbutyrate derivative with strong inhibitory activity against class I (HDAC 1, 2, 3 and 8) and class IIb (HDAC 6 and 10) HDACs.

3-[(dimethylamino)methyl]-N-[2-[4-[(hydroxyamino)-oxomethyl]phenoxy]ethyl]-2-benzofurancarboxamide (chemical) down-regulates HDAC10 by chemical inhibition.
  Evidence (Other; Homo sapiens; Selleck)

CUDC-101 (chemical) down-regulates the activity of HDAC10 by chemical inhibition.
  Evidence (PMID 20143778; in vitro): By incorporating histone deacetylase (HDAC) inhibitory functionality into the pharmacophore of the epidermal growth factor receptor (EGFR) and human epidermal growth factor receptor 2 (HER2) inhibitors, we synthesized a novel series of compounds with potent, multiacting HDAC, EGFR, and HER2 inhibition and identified 7-(4-(3-ethynylphenylamino)-7-methoxyquinazolin-6-yloxy)-N-hydroxyheptanamide 8 (CUDC-101) as a drug candidate, which is now in clinical development. 8 displays potent in vitro inhibitory activity against HDAC, EGFR, and HER2 with an IC(50) of 4.4, 2.4, and 15.7 nM, respectively.

CUDC-907 (chemical) down-regulates HDAC10 by chemical inhibition.
  Evidence (Other; Homo sapiens; Selleck)

bufexamac (chemical) down-regulates the activity of HDAC10 by chemical inhibition.
  Evidence (PMID 21258344; Homo sapiens, K-562 cell): We also identified the anti-inflammatory drug bufexamac as a class IIb (HDAC6, HDAC10) HDAC inhibitor.